Possible Homo sapiens genes, matched automatically to the figure's text: ABI3

Caption: Regulation and hypothetical roles of the SnRK1 complex during seed maturation and germination. This scheme combines recent models (e.g. ; ) with data presented here for the tomato SnRK1 complex. ABA synthesis during seed development or in response to high sugar levels during germination results in ABA accumulation, inducing LeSNF4 expression. Additional factors promoting LeSNF4 expression are shown on the left of the ABA signaling pathway, whereas those inhibiting expression are shown on the right. Dashed lines both above and below LeSNF4 are shown because it is unclear where each of these factors acts in influencing expression. When LeSNF4 is present, it binds with LeSNF1/LeGAL83, potentially altering the kinase activity or its interaction with other regulatory factors or substrates, resulting in the maintenance of a “maturation/dormancy” metabolic state and inhibiting reserve mobilization. When LeSNF4 is absent, LeSNF1 may have altered activity, specificity, or interactions with other SIPs, resulting in transition to the “germination/growth” mode required for reserve mobilization and seedling growth. In either of the metabolic modes, the activity of the LeSNF1 complex may be sensitive to regulation by sugars (indicated by the broken lines) and could be involved in the regulation of ABI3, ABI4, and ABI5 and other proteins that are known to influence the transition from seed maturation and dormancy to germination and growth. (Arrows indicate promotion; bars indicate inhibition.)
Paper: Abscisic Acid and Gibberellin Differentially Regulate Expression of Genes  of the SNF1-Related Kinase Complex in Tomato  Seeds. Kent J. Bradford, et al. Plant Physiol. 2003 Jul;132(3):1560-1576. PMC167094, F10
Pathway figure: Regulation and hypothetical roles of the SnRK1 complex during seed  maturation and germination
